Hydrogen sulfide biosynthesis in Paenibacillus sp. (strain JDR-2)

Class: Sulfur metabolism

Sub-pathway: hydrogen sulfide from sulfite (NADPH route)
Step 1 of 1: Sulfite reductase [NADPH] hemoprotein beta-component, gene cysI (Pjdr2_1787), UniProt C6CXN6, EC 1.8.1.2
  hydrogen sulfide + 3 NADP(+) + 3 H2O = sulfite + 3 NADPH + 4 H(+) [RHEA:13801]
  Cofactors: siroheme, [4Fe-4S] cluster
  Function: Component of the sulfite reductase complex that catalyzes the 6-electron reduction of sulfite to sulfide. This is one of several activities required for the biosynthesis of L-cysteine from sulfate.
  Evidence for the pathway: by sequence model
